EC 1.4.3.4: monoamine oxidase (BRENDA) (part 6 of 32)

Substrates and products (continued):
- tyramine + H2O + O2 -> (4-hydroxyphenyl)acetaldehyde + NH3 + H2O2 (nonselective substrate); Homo sapiens, Rattus norvegicus, Bos taurus [Pearce 1983, Youdim 1987, Salach 1979]
- tyramine + H2O + O2 -> (4-hydroxyphenyl)acetaldehyde + NH3 + H2O2 (reaction with MAO-A); Rattus norvegicus [Ochiai 2006]
- tyramine + H2O + O2 -> (4-hydroxyphenyl)acetaldehyde + NH3 + H2O2 (reaction with MAO-B); Rattus norvegicus [Ochiai 2006]
- tyramine + H2O + O2 -> 4-hydroxyphenylethanal + NH3 + H2O2; Homo sapiens, Rattus norvegicus [Leonetti 2007, Carpene 2007]
- tyramine + O2 + H2O -> (4-hydroxyphenyl)acetaldehyde + NH3 + H2O2; Rattus norvegicus [Ochiai 2006]

Cofactors:
- 8alpha-S-cysteinyl-FAD (1 mol per mol of enzyme); Homo sapiens [Li 2002]
- FAD; Homo sapiens, Danio rerio, Rattus norvegicus, Narcissus tazetta, Coregonus lavaretus ludoga, Aspergillus niger [Akyuez 2007, Sallinen 2009, Ravikumar 2010, Jia 2010, Alcaro 2010, Chimenti 2010a, Ke 2009, Maccioni 2010, BRENDA reference 712076, Hu 2010, Chimenti 2009a, Chimenti 2009b, Pisani 2009, Wang 2011, Cui 2013, Aldeco 2011, Milczek 2011, Basova 2011, Koc 2014, Bonaiuto 2013, Dasgupta 2017, Rios-Solis 2015, Sampaio 2016, Yang 2017]
- FAD (FAD-binding site sequence, overview); Cyprinus carpio [Sugimoto 2010]
- FAD (FAD-dependent oxidoreductase); Homo sapiens [Ahmad 2018]
- FAD (Lys296, Trp388, and Tyr398 may be involved in the non-covalent binding to FAD); Homo sapiens [Geha 2002]
- FAD (Lys305, Trp397, and Tyr407 may be involved in the non-covalent binding to FAD); Homo sapiens [Geha 2002]
- FAD (cofactor burried in the inside of the molecule, cofactor acts covalently with Cys406); Rattus norvegicus [Ma 2004b]
- FAD (covalently bound); Homo sapiens, Rattus norvegicus [Edmondson 2004, Wang 2009b]
- FAD (covalently bound at the active site); Mus musculus, Rattus norvegicus, Bos taurus [Edmondson 2009]
- FAD (covalently bound at the active site, MAO-A and MAO-B binding structure, overview); Homo sapiens [Edmondson 2009]
- FAD (dependent on); Homo sapiens, Rattus norvegicus [Milczek 2008, Pisani 2013]
- FAD (one mol of covalent FAD per mol of enzyme); Rattus norvegicus [Upadhyay 2008b]
- FAD (one mol of covalent flavin cofactor per mol of enzyme); Danio rerio [Arslan 2010]
- FAD (the attachment to the enzyme may require a pocket constructed partially of tyrosine residues. Through the interactions among the aromatic rings of the tyrosine residues and that of FAD via pi-pi cloud, the enzyme forms a catalytic center and adopts a stable conformation); Rattus norvegicus [Ma 2002]
- FAD (the enzyme contains 2 mol of FAD per 220000 g of enzyme); Avena sativa [Zhang 2012]
- FAD (the enzyme contains a covalently bound FAD); Rattus norvegicus [Wang 2009b]
- flavin; Rattus norvegicus, Bos taurus, Homo sapiens, Papio sp. [Balsa 1991, McCauley 1978, Lee 2002, Wang 2007, Binda 2008, Saba 2009, Saidemberg 2009]
- flavin (1 flavin per subunit); Homo sapiens [Weyler 1985]
- flavin (1 mol FAD per 114000 g of protein); Sus scrofa [Tipton 1968]
- flavin (1 mol FAD per 115000 g of protein); Sus scrofa [Oreland 1971]
- flavin (1 mol FAD per mol of MAO B is covalently bound by an 8-alpha-S-cysteinyl 397 linkage); Homo sapiens [Newton-Vinson 2000]
- flavin (1 mol of flavin: per 100000 g of protein); Bos taurus [Erwin 1967]
- flavin (FAD covalently attached to each subunit of the apoprotein); Rattus norvegicus [Youdim 1987]
- flavin (FAD is covalent linkage at Cys406 in MAO-A and is not essentiell for the catalytically activity); Rattus norvegicus [Hiro 1996]
- flavin (FAD is positioned in MAO-B through noncovalent binding at Glu34 and Tyr44 and covalent linkage at Cys397); Homo sapiens [Zhou 1995]
- flavin (MAO-A contain 1 mol of 8-alpha-S-cysteinyl 406 FAD per mol); Homo sapiens [Li 2002]
- flavin (characterization of the covalently bound anionic flavin radical in monoamine oxidase A by electron paramagnetic resonance); Homo sapiens [Kay 2007]
- flavin (comparison of flavin fluorescence and circular dichroism spectral properties of wild-type MAO A and of the MAO A Ser209 mutant proteins); Homo sapiens [Wang 2009a]
- flavin (contains 2 subunits: only one of which possesses covalently linked flavin); Bos taurus [Salach 1979]
- flavin (covalent coupling of FAD to MAO occurs specifically at the -SH-groups of cysteine); Homo sapiens [Gottowik 1993]
- flavin (covalent flavin cofactor present in the MAO active sites); Homo sapiens, Rattus norvegicus [Upadhyay 2008c]
- flavin (dependent on); Homo sapiens [Gooden 2008]
- flavin (flavoprotein); Homo sapiens, Sus scrofa, Bos taurus, Rattus norvegicus [Powell 1991, Oreland 1971, Norstrand 1973, Weyler 1985, Pohl 1983, Youdim 1987]
- flavin (noncovalently bound flavin); Aspergillus niger [Schilling 1995]
- flavin (only one of two subunits contains 8-alpha-cysteinyl FAD); Bos taurus [Minamiura 1978]
- flavin (speculation that, when an amine oxidized, electrons pass from the amine to the disulfide and then to the flavin); Homo sapiens [Sablin 1998]
- flavin (two forms of the enzyme: a catalytically active form with covalently bound FAD and an inactive form); Rattus norvegicus [Hirashiki 1995]
- flavin (tyrosine residues near Cys406 may form a pocket to facilitate FAD incorporation and a stable conformation, probably through interactions among the aromatic rings of the tyrosine residues and FAD); Rattus norvegicus [Ma 2002]

Metals and ions:
- Cu2+ (0.00014-0.00015 mg copper per mg of protein, nonessential for activity); Bos taurus [Erwin 1967]
- Cu2+ (1 gatom of copper per 59000 g of protein); Sus scrofa [Tipton 1968]
- Cu2+ (negligible amounts in the purified enzym); Sus scrofa [Oreland 1971]
- Cu2+ (the enzyme contains 2.44 mol of copper atoms per mole of enzyme); Narcissus tazetta [Cui 2013]
- Mn2+ (133% activity at 0.1 mM Mn2+); Narcissus tazetta [Cui 2013]

Activators (+):
- activity is not stimulated by retinoic acid; Gallus gallus [Nicotra 2002]
- retinoic acid stimulates activity of monoamine oxidase B, in a dose- and time-dependent way, and only in the presence of serum. Maximal stimulation, about 3.5fold is obtained after treatment with 0.005 mM retinoic acid. Retinoic acid selectively elicits MAO B activity in cultured embryonic hepatocytes, this stimulation requires the presence of some factors present in the serum and is probably due to an increase in the number of enzyme molecules; Gallus gallus [Nicotra 2002]
- significant increase of cerebral MAO-B activity in scrapie-infected hamsters; Mesocricetus auratus [Adjou 2008]
- SRY protein (SRY and Sp1 form a transcriptional complex and synergistically activate MAO A transcription, overview); Homo sapiens [Wu 2009]
- transcription factor Sp1 (SRY and Sp1 form a transcriptional complex and synergistically activate MAO A transcription, overview); Homo sapiens [Wu 2009]

Inhibitors (-):
- 2-arylthiomorpholine and 2-arylthiomorpholin-5-one derivatives, designed as rigid and/or non-basic phenylethylamine analogues, as monoamine oxidase inhibitors, molecular docking using crystal structures of human MAO-B, PDB ID 1S3E, and MAO-A, PDB ID 2BXS, overview; Homo sapiens [Luehr 2010]
- 2-arylthiomorpholine and 2-arylthiomorpholin-5-one derivatives, designed as rigid and/or non-basic phenylethylamine analogues, as monoamine oxidase inhibitors, overview; Rattus norvegicus [Luehr 2010]
- 25 anthocyanidins, anthocyanidin-3-glycosides, anthocyanidin-3,5-diglucosides, proanthocyanidins, and phenolic metabolites are examined as MAO inhibitors, overview; Homo sapiens [Dreiseitel 2009]
- 3-phenyl-4-(phenyltelluro) isoquinoline does not inhibit 50% of the isoform MAO-B activity up to concentration of 0.1 mM; Rattus norvegicus [Sampaio 2016]
- 4H-1,3,4-oxadiazin-5(6H)-ones with hydrophobic and long alkyl chains as enzyme inhibitors. Design, synthesis, and bioactive diversity on inhibition of monoamine oxidase, chitin biosynthesis, and antitumor activities against human lung cancer A-549 and human prostate cancer PC-3 cell lines, overview; Homo sapiens [Ke 2009]
- MAO-A is not inhibited by most of the chalcone compounds tested for MAO inhibitory activity, no inhibition of MAO-B by 5c, 5d, and 5f, overview; Homo sapiens [Chimenti 2009b]
- MAO-B and MAO-A, clinical study, in vivo inhibitory activity, detailed overview; Homo sapiens [Goren 2010]
- Rhodiola rosea roots have potent antidepressant activity by inhibiting MAO A and may also find application in the control of senile dementia by their inhibition of MAO B, no inhibition of both isozymes by rosavin, rosarin, and rosin; Homo sapiens [van Diermen 2009]
- SSAO inhibition is not sufficient to impair fat deposition. Combined MAO and SSAO inhibition limits adiposity in non-obese as well as in obese rats; Rattus norvegicus [Carpene 2008]
- alkylamino derivatives of 4-aminomethylpyridine, substrate-like, reversible inhibitors; Rattus norvegicus [Bertini 2005]
- both the MAO-A and MAO-B isoforms, deposited in the Protein Data bank as the 2BXR and 1GOS models, respectively, are considered in a computational sttudy performed with docking techniques to explain the selective inhibitory activity towards the MAO-A and MAO-B enzymes; both the MAO-A and MAO-B isoforms, deposited in the Protein Data bank as the 2BXR and 1GOS models, respectively, are considered in a computational sttudy performed with docking techniques to explain the selective inhibitory activity towards the MAO-A and MAO-B enzymes; Homo sapiens [Chimenti 2006a]
- cigarette smoke is a potent inhibitor of MAO-A. Inhibition is partly reversible, competitive. beta-Carboline alkaloids from cigarette smoke acting as potent reversible inhibitors may contribute to the MAO reduced activity produced by tobacco smoke in smokers; cigarette smoke is a potent inhibitor of MAO-B. Inhibition is partly reversible, competitive. Veta-carboline alkaloids from cigarette smoke acting as potent reversible inhibitors may contribute to the MAO reduced activity produced by tobacco smoke in smokers; Homo sapiens [Herraiz 2005]
- coffee contains compounds acting as reversible and competitive inhibitors for MAO A; coffee contains compounds acting as reversible and competitive inhibitors for MAO B; Homo sapiens [Herraiz 2006]
- comparison of two regions in the polypeptide sequence of C-MAO determining possible substrate/inhibitor preferences of mammalian MAO-A and MAO-B show both 79.5% homologies, overview; Cyprinus carpio [Sugimoto 2010]
- cycloalkylidenhydrazothiazole derivative inhibitors derived from N1-thiocarbamoyl-3,5-diaryl-4,5-dihydro-(1H)-pyrazole, molecular modeling, overview. No inhibition by 13, 42, and 44; Homo sapiens [Chimenti 2010a]
- design and synthesis of a series of indole and benzofuran derivatives, and evaluation as reversible inhibitors of the two MAO isozymes MAO-A and MAO-B, most compounds are selective MAO-B inhibitors, ligand docking study, overview; Homo sapiens [Prins 2010]
- design, synthesis, and evaluation of selective MAO-B inhibitors with favorable physicochemical and pharmacokinetic profiles, 7-[(m-halogeno)benzyloxy]coumarins bearing properly selected polar substituents at position 4, overview; Rattus norvegicus [Pisani 2009]
- development and synthesis of benzylidene-prop-2-ynyl-amines analogues as monoamine oxidase inhibitors, ligand docking and molecular modelling, overview. In the active center, Ile199 is the gate residue, and two hydrophobic areas of the enzyme are implicated in the most stable binding mode. Hydrophobic pocket is delimited by Ile198, Ile199, Gln206, Phe343, and aromatic cage contains FAD, Tyr398 and Tyr435; Homo sapiens [Jia 2010]
- enzyme activity is not inhibited by pargyline, clorgyline, semicarbazide, or sodium diethyldithiocarbamate; Avena sativa [Zhang 2012]
- enzyme inhibition by beta-carboline alkaloids from seeds and roots of Peganum harmala, low levels in stems and leaves, and absence in flowers, overview. Seed extracts are potent reversible and competitive inhibitors of human MAO-A with an IC50 of 0.027 mg/L whereas root extracts strongly inhibit MAO-A with an IC50 of 0.159 mg/L. In contrast, they are poor inhibitors of MAO-B. Inhibition of MAO-A by seed extracts is quantitatively attributed to harmaline and harmine whereas inhibition by root extracts came from harmine with no additional interferences; Homo sapiens [Herraiz 2010]
- evaluation of chromone carboxylic acids as enzyme inhibitors, only chromone-3-carboxylic acid is a potent MAO-B inhibitor, with a high degree of selectivity for MAO-B compared to MAO-A, no inhibition by 4-oxo-4H-chromene-2-carboxylic acid at 0.1 mM, molecular docking, overview; Homo sapiens [Alcaro 2010]
- evaluation of the application of UCSF DOCK to screen for inhibitors of MAO-B; Homo sapiens [Harkcom 2007]
- extracts from Fructus crataegi and Radix polygoni multiflori plants show MAO-B inhibition by 56% and 69%, respectively. The extracts of several other plants are not inhibitory for MAO-B, overview; Homo sapiens [Hu 2010]
- hardly inhibited by 1 mM o-phenanthroline (4%), pargyline (2%) and clorgyline (1%); Narcissus tazetta [Cui 2013]
- inhibition of monoamine oxidase by 8-benzyloxycaffeine analogues, quantitative structure-activity relationship studies, overview; Homo sapiens, Papio anubis [Strydom 2010]
- inhibitor binding affects the active site structures of MAO A and MAO B, overview; Rattus norvegicus [Edmondson 2009]
- inhibitor binding affects the active site structures of MAO-A and MAO-B, overview; Homo sapiens [Edmondson 2009]
- inhibitors of MAO-B can be adjunctive drugs to levodopa. Neuroprotective and anti-Parkinsonian effects of A2A receptor antogonistic drugs, overview; Homo sapiens, Mus musculus [Petzer 2009]
- inhibitors with a substitution at the 5-position in 2-[N-(2-propynyl) aminomethyl]-1-methyl indole; Rattus norvegicus [Balsa 1991]
- inhibitory potencies of methylpiperate derivatives from Piper longum, no inhibition by isolated piperlonguminine; inhibitory potencies of methylpiperate derivatives from Piper longum, no inhibition by isolated piperlonguminine; Mus musculus [Lee 2008b]
- insensitive to semicarbazide; Pusa hispida ladogensis, Lampetra fluviatilis [Basova 2013a, Yagodina 2013a]
- isoform MAO B is not inhibited by pirlindole; Homo sapiens [Milczek 2011]
- isoform MAO-B is not inhibited by (3E)-3-[2-(methylamino)-2-oxoethylidene]-2,3-dihydro-1-benzofuran-6-yl benzenesulfonate, (3E)-3-[2-(methylamino)-2-oxoethylidene]-2,3-dihydro-1-benzofuran-6-yl 3-chlorobenzenesulfonate, (3E)-3-[2-(methylamino)-2-oxoethylidene]-2,3-dihydro-1-benzofuran-6-yl 3-cyanobenzenesulfonate, (3E)-3-[2-(methylamino)-2-oxoethylidene]-2,3-dihydro-1-benzofuran-6-yl 4-acetylbenzenesulfonate, (3E)-3-[2-(methylamino)-2-oxoethylidene]-2,3-dihydro-1-benzofuran-6-yl 4-(methylsulfonyl)benzenesulfonate, (3E)-7-methyl-3-[2-(methylamino)-2-oxoethylidene]-2,3-dihydro-1-benzofuran-6-yl 4-cyanobenzenesulfonate, (3E)-7-methyl-3-[2-(methylamino)-2-oxoethylidene]-2,3-dihydro-1-benzofuran-6-yl 4-methoxybenzenesulfonate, (3E)-3-[2-(ethylamino)-2-oxoethylidene]-2,3-dihydro-1-benzofuran-6-yl 3-chlorobenzenesulfonate, moclobemide, 3-oxo-2,3-dihydro-1-benzofuran-6-yl 3-chlorobenzenesulfonate, and 7-[(3-chlorobenzyl)oxy]-4-(chloromethyl)-2H-chromen-2-one; Rattus norvegicus [Pisani 2013]
- molecular docking of MAO-A and MAO-B, overview; Rattus norvegicus [Shi 2010]
- monoamine oxidase-B inhibitors and antiinflammatory agents might be effective in treating Alzheimer’s disease; Rattus norvegicus [Gökhan-Kelekci 2007]

References:
[Schilling 1995] Schilling, B.; Lerch, K. Amine oxidases from Aspergillus niger: identification of a novel flavin-dependent enzyme (1995), Biochim. Biophys. Acta, 1243, 529-537.
[Erwin 1967] Erwin, V.G.; Hellerman, L. Mitochondrial monoamine oxidase. I. Purification and characterization of the bovine kidney enzyme (1967), J. Biol. Chem., 242, 4230-4238.
[Tipton 1968] Tipton, K.F. The prosthetic groups of pig brain mitochondrial monoamine oxidase (1968), Biochim. Biophys. Acta, 159, 451-459.
[Powell 1991] Powell, J.F. Molecular biological studies of monoamine oxidase: structure and function (1991), Biochem. Soc. Trans., 19, 199-201.
[Newton-Vinson 2000] Newton-Vinson, P.; Hubalek, F.; Edmondson, D.E. High-level expression of human liver monoamine oxidase B in Pichia pastoris (2000), Protein Expr. Purif., 20, 334-345.
[Li 2002] Li, M.; Hubalek, F.; Newton-Vinson, P.; Edmondson, D.E. High-level expression of human liver monoamine oxidase A in Pichia pastoris: comparison with the enzyme expressed in Saccharomyces cerevisiae (2002), Protein Expr. Purif., 24, 152-162.
[Balsa 1991] Balsa, D.; Fernandez-Alverez, E.; Tipton, K.F.; Unzeta, M. Monoamine oxidase inhibitory potencies and selectivities of 2-[N-(2-propynyl)-aminomethyl]-1-methyl indole derivatives (1991), Biochem. Soc. Trans., 19, 215-218.
[Ma 2002] Ma, J.; Ito, A. Tyrosine residues near the FAD binding site are critical for FAD binding and for the maintenance of the stable and active conformation of rat monoamine oxidase A (2002), J. Biochem., 131, 107-111.
[Oreland 1971] Oreland, L. Purification and properties of pig liver mitochondrial monoamine oxidase (1971), Arch. Biochem. Biophys., 146, 410-412.
[Norstrand 1973] Norstrand, I.F.; Glantz, M.D. Purification and properties of human liver monoamine oxidase (1973), Arch. Biochem. Biophys., 158, 1-11.
[Pearce 1983] Pearce, L.B.; Roth, J.A. Human brain monoamine oxidase: solubilization and kinetics of inhibition by octylglucoside (1983), Arch. Biochem. Biophys., 224, 464-472.
[Weyler 1985] Weyler, W.; Salach, J.I. Purification and properties of mitochondrial monoamine oxidase type A from human placenta (1985), J. Biol. Chem., 260, 13199-13207.
[McCauley 1978] McCauley, R. Properties of a monoamine oxidase from rat liver mitochondrial outer membranes (1978), Arch. Biochem. Biophys., 189, 8-13.
[Pohl 1983] Pohl, B.; Schmidt, W. Comparative studies of purified and reconstituted monoamine oxidase from bovine liver mitochondria (1983), Biochim. Biophys. Acta, 731, 338-345.
[Youdim 1987] Youdim, M.B.H.; Tenne, M. Assay and purification of liver monoamine oxidase (1987), Methods Enzymol., 142, 617-627.
[Salach 1979] Salach, J.I. Monoamine oxidase from beef liver mitochondria: simplified isolation procedure, properties, and determination of its cysteinyl flavin content (1979), Arch. Biochem. Biophys., 192, 128-137.
[Minamiura 1978] Minamiura, N.; Yasunobu, K.T. Bovine liver monoamine oxidase. A modified purification procedure and preliminary evidence for two subunits and one FAD (1978), Arch. Biochem. Biophys., 189, 481-489.
[Gottowik 1993] Gottowik, J.; Cesura, A.M.; Malherbe, P.; Lang, G.; Da Prada, M. Characterization of wild-type and mutant forms of human monoamine oxidase A and B expressed in a mammalian cell line (1993), FEBS Lett., 317, 152-156.
[Hirashiki 1995] Hirashiki, I.; Ogata, F.; Ito, A. Rat monoamine oxidase B expressed in Escherichia coli has a covalently-bound FAD (1995), Biochem. Mol. Biol. Int., 37, 39-44.
[Zhou 1995] Zhou, B.P.; Lewis, D.A.; Kwan, S.W.; Kirksey, T.J.; Abell, C.W. Mutagenesis at a highly conserved tyrosine in monoamine oxidase B affects FAD incorporation and catalytic activity (1995), Biochemistry, 34, 9526-9531.
[Hiro 1996] Hiro, I.; Tsugeno, Y.; Hirashiki, I.; Ogata, F.; Ito, A. Characterization of rat monoamine oxidase A with noncovalently-bound FAD expressed in yeast cells (1996), J. Biochem., 120, 759-765.
[Sablin 1998] Sablin, S.O.; Ramsay, R.R. Monoamine oxidase contains a redox-active disulfide (1998), J. Biol. Chem., 273, 14074-14076.
[Herraiz 2005] Herraiz, T.; Chaparro, C. Human monoamine oxidase is inhibited by tobacco smoke: beta-carboline alkaloids act as potent and reversible inhibitors (2005), Biochem. Biophys. Res. Commun., 326, 378-386.
[Nicotra 2002] Nicotra, A.; Falasca, L.; Senatori, O.; Devirgiliis, L.C. Monoamine oxidase A and B activities in embryonic chick hepatocytes: differential regulation by retinoic acid (2002), Cell Biochem. Funct., 20, 87-94.
[Edmondson 2004] Edmondson, D.E.; Mattevi, A.; Binda, C.; Li, M.; Hubalek, F. Structure and mechanism of monoamine oxidase (2004), Curr. Med. Chem., 11, 1983-1993.
[Lee 2002] Lee, Y.; Ling, K.Q.; Lu, X.; Silverman, R.B.; Shepard, E.M.; Dooley, D.M.; Sayre, L.M. 3-Pyrrolines are mechanism-based inactivators of the quinone-dependent amine oxidases but only substrates of the flavin-dependent amine oxidases (2002), J. Am. Chem. Soc., 124, 12135-12143.
[Geha 2002] Geha, R.M.; Chen, K.; Wouters, J.; Ooms, F.; Shih, J.C. Analysis of conserved active site residues in monoamine oxidase A and B and their three-dimensional molecular modeling (2002), J. Biol. Chem., 277, 17209-17216.
[Ma 2004b] Ma, J.; Yoshimura, M.; Yamashita, E.; Nakagawa, A.; Ito, A.; Tsukihara, T. Structure of rat monoamine oxidase A and its specific recognitions for substrates and inhibitors (2004), J. Mol. Biol., 338, 103-114.
[Ochiai 2006] Ochiai, Y.; Itoh, K.; Sakurai, E.; Adachi, M.; Tanaka, Y. Substrate selectivity of monoamine oxidase A, monoamine oxidase B, diamine oxidase, and semicarbazide-sensitive amine oxidase in COS-1 expression systems (2006), Biol. Pharm. Bull., 29, 2362-2366.
[Chimenti 2006a] Chimenti, F.; Secci, D.; Bolasco, A.; Chimenti, P.; Granese, A.; Carradori, S.; Befani, O.; Turini, P.; Alcaro, S.; Ortuso, F. Synthesis, molecular modeling studies, and selective inhibitory activity against monoamine oxidase of N,N-bis[2-oxo-2H-benzopyran]-3-carboxamides (2006), Bioorg. Med. Chem. Lett., 16, 4135-4140.
[Bertini 2005] Bertini, V.; Buffoni, F.; Ignesti, G.; Picci, N.; Trombino, S.; Iemma, F.; Alfei, S.; Pocci, M.; Lucchesini, F.; De Munno, A. Alkylamino derivatives of 4-aminomethylpyridine as inhibitors of copper-containing amine oxidases (2005), J. Med. Chem., 48, 664-670.
[Herraiz 2006] Herraiz, T.; Chaparro, C. Human monoamine oxidase enzyme inhibition by coffee and beta-carbolines norharman and harman isolated from coffee (2006), Life Sci., 78, 795-802.
[Harkcom 2007] Harkcom, W.T.; Bevan, D.R. Molecular docking of inhibitors into monoamine oxidase B (2007), Biochem. Biophys. Res. Commun., 360, 401-406.
[Gökhan-Kelekci 2007] Gökhan-Kelekci, N.; Yabanoglu, S.; Küepeli, E.; Salgin, U.; Özgen, O.; Ucar, G.; Ye?ilada, E.; Kendi, E.; Yesilada, A.; Bilgin, A.A. A new therapeutic approach in Alzheimer disease: some novel pyrazole derivatives as dual MAO-B inhibitors and antiinflammatory analgesics (2007), Bioorg. Med. Chem., 15, 5775-5786.
[Kay 2007] Kay, C.W.; El Mkami, H.; Molla, G.; Pollegioni, L.; Ramsay, R.R. Characterization of the covalently bound anionic flavin radical in monoamine oxidase A by electron paramagnetic resonance (2007), J. Am. Chem. Soc., 129, 16091-16097.
[Leonetti 2007] Leonetti, F.; Capaldi, C.; Pisani, L.; Nicolotti, O.; Muncipinto, G.; Stefanachi, A.; Cellamare, S.; Caccia, C.; Carotti, A. Solid-phase synthesis and insights into structure-activity relationships of safinamide analogues as potent and selective inhibitors of type B monoamine oxidase (2007), J. Med. Chem., 50, 4909-4916.
[Akyuez 2007] Akyuez, M.A.; Erdem, S.S.; Edmondson, D.E. The aromatic cage in the active site of monoamine oxidase B: effect on the structural and electronic properties of bound benzylamine and p-nitrobenzylamine (2007), J. Neural Transm., 114, 693-698.
[Wang 2007] Wang, J.; Edmondson, D.E. Do monomeric vs dimeric forms of MAO-A make a difference? A direct comparison of the catalytic properties of rat and human MAO-As (2007), J. Neural Transm., 114, 721-724.
[Carpene 2007] Carpene, C.; Iffiu-Soltesz, Z.; Bour, S.; Prevot, D.; Valet, P. Reduction of fat deposition by combined inhibition of monoamine oxidases and semicarbazide-sensitive amine oxidases in obese Zucker rats (2007), Pharmacol. Res., 56, 522-530.
[Carpene 2008] Carpene, C.; Abello, V.; Iffiu-Soltesz, Z.; Mercier, N.; Feve, B.; Valet, P. Limitation of adipose tissue enlargement in rats chronically treated with semicarbazide-sensitive amine oxidase and monoamine oxidase inhibitors (2008), Pharmacol. Res., 57, 426-434.
[Upadhyay 2008b] Upadhyay, A.K.; Edmondson, D.E. Characterization of detergent purified recombinant rat liver monoamine oxidase B expressed in Pichia pastoris (2008), Protein Expr. Purif., 59, 349-356.
[Lee 2008b] Lee, S.A.; Hwang, J.S.; Han, X.H.; Lee, C.; Lee, M.H.; Choe, S.G.; Hong, S.S.; Lee, D.; Lee, M.K.; Hwang, B.Y. Methylpiperate derivatives from Piper longum and their inhibition of monoamine oxidase (2008), Arch. Pharm. Res., 31, 679-683.
[Upadhyay 2008c] Upadhyay, A.K.; Borbat, P.P.; Wang, J.; Freed, J.H.; Edmondson, D.E. Determination of the oligomeric states of human and rat monoamine oxidases in the outer mitochondrial membrane and octyl beta-D-glucopyranoside micelles using pulsed dipolar electron spin resonance spectroscopy (2008), Biochemistry, 47, 1554-1566.
[Binda 2008] Binda, C.; Wang, J.; Li, M.; Hubalek, F.; Mattevi, A.; Edmondson, D.E. Structural and mechanistic studies of arylalkylhydrazine inhibition of human monoamine oxidases A and B (2008), Biochemistry, 47, 5616-5625.
[Gooden 2008] Gooden, D.M.; Schmidt, D.M.; Pollock, J.A.; Kabadi, A.M.; McCafferty, D.G. Facile synthesis of substituted trans-2-arylcyclopropylamine inhibitors of the human histone demethylase LSD1 and monoamine oxidases A and B (2008), Bioorg. Med. Chem. Lett., 18, 3047-3051.
[Wu 2009] Wu, J.B.; Chen, K.; Li, Y.; Lau, Y.F.; Shih, J.C. Regulation of monoamine oxidase A by the SRY gene on the Y chromosome (2009), FASEB J., 23, 4029-4038.
[Wang 2009a] Wang, J.; Harris, J.; Mousseau, D.D.; Edmondson, D.E. Mutagenic probes of the role of Ser209 on the cavity shaping loop of human monoamine oxidase A (2009), FEBS J., 276, 4569-4581.
[van Diermen 2009] van Diermen, D.; Marston, A.; Bravo, J.; Reist, M.; Carrupt, P.A.; Hostettmann, K. Monoamine oxidase inhibition by Rhodiola rosea L. roots (2009), J. Ethnopharmacol., 122, 397-401.
[Milczek 2008] Milczek, E.M.; Bonivento, D.; Binda, C.; Mattevi, A.; McDonald, I.A.; Edmondson, D.E. Structural and mechanistic studies of mofegiline inhibition of recombinant human monoamine oxidase B (2008), J. Med. Chem., 51, 8019-8026.
[Sallinen 2009] Sallinen, V.; Sundvik, M.; Reenilae, I.; Peitsaro, N.; Khrustalyov, D.; Anichtchik, O.; Toleikyte, G.; Kaslin, J.; Panula, P. Hyperserotonergic phenotype after monoamine oxidase inhibition in larval zebrafish (2009), J. Neurochem., 109, 403-415.
[Adjou 2008] Adjou, K.T.; Dilda, P.; Aumond, P.; Gueddari, S.; Deslys, J.P.; Dormont, D.; Seman, M. Increase of monoamine oxidase-B activity in the brain of scrapie-infected hamsters (2008), Neurochem. Int., 52, 1416-1421.
[Petzer 2009] Petzer, J.P.; Castagnoli, N.; Schwarzschild, M.A.; Chen, J.F.; Van der Schyf, C.J. Dual-target-directed drugs that block monoamine oxidase B and adenosine A(2A) receptors for Parkinsons disease (2009), Neurotherapeutics, 6, 141-151.
[Wang 2009b] Wang, J.; Edmondson, D.E. High-level expression and purification of rat monoamine oxidase A (MAO A) in Pichia pastoris: comparison with human MAO A (2009), Protein Expr. Purif., 70, 211-217.
[Saba 2009] Saba, W.; Valette, H.; Peyronneau, M.A.; Bramoulle, Y.; Coulon, C.; Curet, O.; George, P.; Dolle, F.; Bottlaender, M. [(11)C]SL25.1188, a new reversible radioligand to study the monoamine oxidase type B with PET: preclinical characterisation in nonhuman primate (2009), Synapse, 64, 61-69.
[Saidemberg 2009] Saidemberg, D.M.; Ferreira, M.A.; Takahashi, T.N.; Gomes, P.C.; Cesar-Tognoli, L.M.; da Silva-Filho, L.C.; Tormena, C.F.; da Silva, G.V.; Palma, M.S. Monoamine oxidase inhibitory activities of indolylalkaloid toxins from the venom of the colonial spider Parawixia bistriata: functional characterization of PwTX-I (2009), Toxicon, 54, 717-724.
[Ravikumar 2010] Ravikumar, K.; Sridhar, B. Two polymorphs of safinamide, a selective and reversible inhibitor of monoamine oxidase B (2010), Acta Crystallogr. Sect. C, 66, o317-o320.
[Edmondson 2009] Edmondson, D.E.; Binda, C.; Wang, J.; Upadhyay, A.K.; Mattevi, A. Molecular and mechanistic properties of the membrane-bound mitochondrial monoamine oxidases (2009), Biochemistry, 48, 4220-4230.
[Jia 2010] Jia, Z.; Wei, S.; Zhu, Q. Monoamine oxidase inhibitors: benzylidene-prop-2-ynyl-amines analogues (2010), Biol. Pharm. Bull., 33, 725-728.
[Alcaro 2010] Alcaro, S.; Gaspar, A.; Ortuso, F.; Milhazes, N.; Orallo, F.; Uriarte, E.; Yanez, M.; Borges, F. Chromone-2- and -3-carboxylic acids inhibit differently monoamine oxidases A and B (2010), Bioorg. Med. Chem. Lett., 20, 2709-2712.
[Strydom 2010] Strydom, B.; Malan, S.F.; Castagnoli, N.; Bergh, J.J.; Petzer, J.P. Inhibition of monoamine oxidase by 8-benzyloxycaffeine analogues (2010), Bioorg. Med. Chem., 18, 1018-1028.
[Luehr 2010] Luehr, S.; Vilches-Herrera, M.; Fierro, A.; Ramsay, R.R.; Edmondson, D.E.; Reyes-Parada, M.; Cassels, B.K.; Iturriaga-Vasquez, P. 2-Arylthiomorpholine derivatives as potent and selective monoamine oxidase B inhibitors (2010), Bioorg. Med. Chem., 18, 1388-1395.
[Shi 2010] Shi, L.; Yang, Y.; Li, Z.L.; Zhu, Z.W.; Liu, C.H.; Zhu, H.L. Design of novel nicotinamides as potent and selective monoamine oxidase a inhibitors (2010), Bioorg. Med. Chem., 18, 1659-1664.
[Chimenti 2010a] Chimenti, F.; Secci, D.; Bolasco, A.; Chimenti, P.; Granese, A.; Carradori, S.; Maccioni, E.; Cardia, M.C.; Yanez, M.; Orallo, F.; Alcaro, S.; Ortuso, F.; Cirilli, R.; Ferretti, R.; Distinto, S.; Kirchmair, J.; Langer, T. Synthesis, semipreparative HPLC separation, biological evaluation, and 3D-QSAR of hydrazothiazole derivatives as human monoamine oxidase B inhibitors (2010), Bioorg. Med. Chem., 18, 5063-5070.
[Sugimoto 2010] Sugimoto, H.; Taguchi, Y.D.; Shibata, K.; Kinemuchi, H. Molecular characteristics of a single and novel form of carp (Cyprinus carpio) monoamine oxidase (2010), Comp. Biochem. Physiol. B, 155, 266-271.
[Ke 2009] Ke, S.; Qian, X.; Liu, F.; Wang, N.; Yang, Q.; Li, Z. Novel 4H-1,3,4-oxadiazin-5(6H)-ones with hydrophobic and long alkyl chains: design, synthesis, and bioactive diversity on inhibition of monoamine oxidase, chitin biosynthesis and tumor cell (2009), Eur. J. Med. Chem., 44, 2113-2121.
[Prins 2010] Prins, L.H.; Petzer, J.P.; Malan, S.F. Inhibition of monoamine oxidase by indole and benzofuran derivatives (2010), Eur. J. Med. Chem., 45, 4458-4466.
[Maccioni 2010] Maccioni, E.; Alcaro, S.; Orallo, F.; Cardia, M.C.; Distinto, S.; Costa, G.; Yanez, M.; Sanna, M.L.; Vigo, S.; Meleddu, R.; Secci, D. Synthesis of new 3-aryl-4,5-dihydropyrazole-1-carbothioamide derivatives. An investigation on their ability to inhibit monoamine oxidase (2010), Eur. J. Med. Chem., 45, 4490-4498.
[Herraiz 2010] Herraiz, T.; Gonzalez, D.; Ancin-Azpilicueta, C.; Aran, V.J.; Guillen, H. beta-Carboline alkaloids in Peganum harmala and inhibition of human monoamine oxidase (MAO) (2010), Food Chem. Toxicol., 48, 839-845.
[BRENDA reference 712076] BRENDA reference 712076 
[Hu 2010] Hu, K.; Zhang, L.; Li, X.; Zhao, S. Rapid screening of monoamine oxidase B inhibitors in natural extracts by capillary electrophoresis after enzymatic reaction at capillary inlet (2010), J. Chromatogr. B, 878, 3156-3160.
[Goren 2010] Goren, T.; Adar, L.; Sasson, N.; Weiss, Y.M. Clinical pharmacology tyramine challenge study to determine the selectivity of the monoamine oxidase type B (MAO-B) inhibitor rasagiline (2010), J. Clin. Pharmacol., 50, 1420-1428.
[Chimenti 2009a] Chimenti, F.; Secci, D.; Bolasco, A.; Chimenti, P.; Bizzarri, B.; Granese, A.; Carradori, S.; Yanez, M.; Orallo, F.; Ortuso, F.; Alcaro, S. Synthesis, molecular modeling, and selective inhibitory activity against human monoamine oxidases of 3-carboxamido-7-substituted coumarins (2009), J. Med. Chem., 52, 1935-1942.
[Chimenti 2009b] Chimenti, F.; Fioravanti, R.; Bolasco, A.; Chimenti, P.; Secci, D.; Rossi, F.; Yanez, M.; Orallo, F.; Ortuso, F.; Alcaro, S. Chalcones: a valid scaffold for monoamine oxidases inhibitors (2009), J. Med. Chem., 52, 2818-2824.
[Pisani 2009] Pisani, L.; Muncipinto, G.; Miscioscia, T.F.; Nicolotti, O.; Leonetti, F.; Catto, M.; Caccia, C.; Salvati, P.; Soto-Otero, R.; Mendez-Alvarez, E.; Passeleu, C.; Carotti, A. Discovery of a novel class of potent coumarin monoamine oxidase B inhibitors: development and biopharmacological profiling of 7-[(3-chlorobenzyl)oxy]-4-[(methylamino)methyl]-2H-chromen-2-one methanesulfonate (NW-1772) as a highly potent, selective, revers (2009), J. Med. Chem., 52, 6685-6706.
[Dreiseitel 2009] Dreiseitel, A.; Korte, G.; Schreier, P.; Oehme, A.; Locher, S.; Domani, M.; Hajak, G.; Sand, P.G. Berry anthocyanins and their aglycons inhibit monoamine oxidases A and B (2009), Pharmacol. Res., 59, 306-311.
[Arslan 2010] Arslan, B.K.; Edmondson, D.E. Expression of zebrafish (Danio rerio) monoamine oxidase (MAO) in Pichia pastoris: purification and comparison with human MAO A and MAO B (2010), Protein Expr. Purif., 70, 290-297.
[Zhang 2012] Zhang, Y.; Livingstone, J.; Hirasawa, E. Purification and characterisation of monoamine oxidase from Avena sativa (2012), Acta Physiol. Plant., 34, 1411-1419.
[Wang 2011] Wang, J.; Edmondson, D.E. 2H kinetic isotope effects and pH dependence of catalysis as mechanistic probes of rat monoamine oxidase A: comparisons with the human enzyme (2011), Biochemistry, 50, 7710-7717.
[Cui 2013] Cui, Z.; Zhang, Y.; Inoue, H.; Yogo, S.; Hirasawa, E. Purification and molecular analysis of a monoamine oxidase isolated from Narcissus tazetta (2013), Biosci. Biotechnol. Biochem., 77, 1728-1733.
[Aldeco 2011] Aldeco, M.; Arslan, B.K.; Edmondson, D.E. Catalytic and inhibitor binding properties of zebrafish monoamine oxidase (zMAO): comparisons with human MAO A and MAO B (2011), Comp. Biochem. Physiol. B, 159, 78-83.
[Milczek 2011] Milczek, E.M.; Binda, C.; Rovida, S.; Mattevi, A.; Edmondson, D.E. The gating residues Ile199 and Tyr326 in human monoamine oxidase B function in substrate and inhibitor recognition (2011), FEBS J., 278, 4860-4869.
[Basova 2011] Basova, I.; Yagodina, O. Catalytic characteristics of monoamine oxidase of whitefish Coregonus lavaretus ludoga (2011), J. Evol. Biochem. Physiol., 47, 321-327.
[Basova 2013a] Basova, I.; Yagodina, O. Reactivity of liver monoamine oxidase in the seal Phoca hispida ladogensis (2013), J. Evol. Biochem. Physiol., 49, 138-144.
[Yagodina 2013a] Yagodina, O.; Basova, I. Liver monoamine oxidase activity of the lamprey Lampetra fluviatilis. The substrate-inhibitor specificity (2013), J. Evol. Biochem. Physiol., 49, 53-58.
[Pisani 2013] Pisani, L.; Barletta, M.; Soto-Otero, R.; Nicolotti, O.; Mendez-Alvarez, E.; Catto, M.; Introcaso, A.; Stefanachi, A.; Cellamare, S.; Altomare, C.; Carotti, A. Discovery, biological evaluation, and structure-activity and -selectivity relationships of 6'-substituted (E)-2-(benzofuran-3(2H)-ylidene)-N-methylacetamides, a novel class of potent and selective monoamine oxidase inhibitors (2013), J. Med. Chem., 56, 2651-2664.
[Koc 2014] Koc, G.?.; Tan, O.U.; Ucar, G.; Yildirim, E.; Erol, K.; Palaska, E. Synthesis and monoamine oxidase inhibitory activities of some 3-(4-fluorophenyl)-5-aryl-n-substituted-4,5-dihydro-(1H)-pyrazole-1-carbothioamide derivatives (2014), Drug Res., 64, 591-598 .
[Bonaiuto 2013] Bonaiuto, E.; Milelli, A.; Cozza, G.; Tumiatti, V.; Marchetti, C.; Agostinelli, E.; Fimognari, C.; Hrelia, P.; Minarini, A.; Di Paolo, M.L. Novel polyamine analogues from substrates towards potential inhibitors of monoamine oxidases (2013), Eur. J. Med. Chem., 70, 88-101 .
[Dasgupta 2017] Dasgupta, S.; Mukherjee, S.; Mukhopadhyay, B.P.; Banerjee, A.; Mishra, D.K. Recognition dynamics of dopamine to human monoamine oxidase B role of Leu171/Gln206 and conserved water molecules in the active site cavity (2017), J. Biomol. Struct. Dyn., 24, 1-24 .
[Rios-Solis 2015] Rios-Solis, L.; Mothia, B.; Yi, S.; Zhou, Y.; Micheletti, M.; Lye, G. High throughput screening of monoamine oxidase (MAO-N-D5) substrate selectivity and rapid kinetic model generation (2015), J. Mol. Catal. B, 120, 100-110 .
[Sampaio 2016] Sampaio, T.B.; Da Rocha, J.T.; Prigol, M.; Saraiva, R.A.; Nogara, P.F.; Stein, A.L.; da Rocha, J.B.; Zeni, G.; Nogueira, C.W. 4-Organoseleno-isoquinolines selectively and reversibly inhibit the cerebral monoamine oxidase B activity (2016), J. Mol. Neurosci., 59, 135-145 .
[Ahmad 2018] Ahmad, S.; Zaib, S.; Jalil, S.; Shafiq, M.; Ahmad, M.; Sultan, S.; Iqbal, M.; Aslam, S.; Iqbal, J. Synthesis, characterization, monoamine oxidase inhibition, molecular docking and dynamic simulations of novel 2,1-benzothiazine-2,2-dioxide derivatives (2018), Bioorg. Chem., 80, 498-510 .
[Yang 2017] Yang, D.; Wang, R.; Zhu, J.; Cao, Q.; Qin, J.; Zhu, H.; Qian, S. Synthesis, crystal structures, molecular docking, vitro monoamine oxidase-B inhibitory activity of transition metal complexes with 2-{4-[bis (4-fluorophenyl)methyl]piperazin-1-yl} acetic acid (2017), J. Mol. Struct., 1128, 493-498 .